RHEA:45472: 1,2-dihexadecanoyl-sn-glycero-3-phospho-(1'-sn-glycerol) + H2O = 1-hexadecanoyl-sn-glycero-3-phospho-(1'-sn-glycerol) + hexadecanoate + H(+)

Left side:
- 1,2-dihexadecanoyl-sn-glycero-3-phospho-(1'-sn-glycerol) [1,2-dipalmitoyl-sn-glycero-3-phospho-(1'-sn-glycerol)(1−)]: CHEBI:72829; formula C38H74O10P, charge -1; SMILES CCCCCCCCCCCCCCCC(=O)OC[C@H](COP(=O)([O-])OC[C@@H](O)CO)OC(=O)CCCCCCCCCCCCCCC
- H2O [water]: CHEBI:15377; formula H2O, charge 0; SMILES O
Right side:
- 1-hexadecanoyl-sn-glycero-3-phospho-(1'-sn-glycerol) [1-hexadecanoyl-sn-glycero-3-phospho-(1'-sn-glycerol)(1−)]: CHEBI:75158; formula C22H44O9P, charge -1; SMILES CCCCCCCCCCCCCCCC(=O)OC[C@@H](O)COP(=O)([O-])OC[C@@H](O)CO
- hexadecanoate: CHEBI:7896; formula C16H31O2, charge -1; SMILES CCCCCCCCCCCCCCCC(=O)[O-]
- H(+) [hydron]: CHEBI:15378; formula H, charge 1; SMILES [H+]
Reaction SMILES (left to right): CCCCCCCCCCCCCCCC(=O)OC[C@H](COP(=O)([O-])OC[C@@H](O)CO)OC(=O)CCCCCCCCCCCCCCC.[H]O[H]>>CCCCCCCCCCCCCCCC(=O)OC[C@@H](O)COP(=O)([O-])OC[C@@H](O)CO.CCCCCCCCCCCCCCCC(=O)[O-].[H+]
Status: approved, chemically balanced.

Enzymes curated in Swiss-Prot (13 proteins, 6 organisms):
- Homo sapiens (Human): PLA2G10, Group 10 secretory phospholipase A2 (O15496; physiological direction left-to-right; by similarity); PLA2G2A, Phospholipase A2, membrane associated (P14555; physiological direction left-to-right; experimental; PMID:10681567); PLA2G2E, Group IIE secretory phospholipase A2 (Q9NZK7; physiological direction left-to-right; experimental; PMID:10681567); PLA2G2D, Group IID secretory phospholipase A2 (Q9UNK4; physiological direction left-to-right; by similarity)
- Mus musculus (Mouse): Pla2g2a, Phospholipase A2, membrane associated (P31482; physiological direction left-to-right; by similarity); Pla2g2e, Group IIE secretory phospholipase A2 (Q9QUL3; physiological direction left-to-right; experimental; PMID:10531313); Pla2g10, Group 10 secretory phospholipase A2 (Q9QXX3; physiological direction left-to-right; experimental; PMID:10531313); Pla2g2d, Group IID secretory phospholipase A2 (Q9WVF6; physiological direction left-to-right; experimental; PMID:10531313)
- Bos taurus (Bovine): PLA2G2A, Phospholipase A2, membrane associated (Q56JZ2; physiological direction left-to-right; by similarity)
- Cavia porcellus (Guinea pig): PLA2G2A, Phospholipase A2, membrane associated (P47711; physiological direction left-to-right; by similarity)
- Oryctolagus cuniculus (Rabbit): PLA2G2A, Phospholipase A2, membrane associated (P14422; physiological direction left-to-right; by similarity)
- Rattus norvegicus (Rat): Pla2g2a, Phospholipase A2, membrane associated (P14423; physiological direction left-to-right; by similarity); Pla2g10, Group 10 secretory phospholipase A2 (Q9QZT3; physiological direction left-to-right; by similarity)

Literature: PMID:10681567
